Reaction: Protein histidine + (E)-3-Chloro-phosphoenolpyruvate <-> Protein N-phosphohistidine + 3-Chloropyruvate (SABIO-RK)
MetaNetX Reaction: MNXR133128

Escherichia coli: phosphoenolpyruvate---protein phosphotransferase (EC 2.7.3.9), ptsI (P08839). Source: Enzyme I of the phosphotransferase system: induced-fit protonation of the reaction transition state by Cys-502 (PMID 12705838).
  (E)-3-Chloro-phosphoenolpyruvate + Protein histidine => 3-Chloropyruvate + Protein N-phosphohistidine; rate law Michaelis-Menten; recombinant; pH 7.5, 30 °C; Km((E)-3-Chloro-phosphoenolpyruvate) 0.00012 ± 2e-05 M, kcat/Km((E)-3-Chloro-phosphoenolpyruvate) 383.3 ± 83.33 M^-1 s^-1, concentration(unknown compound) 1.5e-05 M, concentration(Protein histidine) 7e-07 M, concentration((E)-3-Chloro-phosphoenolpyruvate) 0 to 0.001 M, kcat 0.04667 ± 0.003333 s^-1
  (E)-3-Chloro-phosphoenolpyruvate + Protein histidine => 3-Chloropyruvate + Protein N-phosphohistidine; kcat 0.009 ± 0.0003333 s^-1, concentration(Protein histidine) 7e-07 M, kcat/Km((E)-3-Chloro-phosphoenolpyruvate) 70 ± 13.33 M^-1 s^-1, concentration(Enzyme) 1.5e-05 M, concentration((E)-3-Chloro-phosphoenolpyruvate) 0 to 0.001 M, Km((E)-3-Chloro-phosphoenolpyruvate) 0.00013 ± 2e-05 M